Data on one enzyme class from the literature (BRENDA) (part 2 of 7)

Natural substrates and products (continued):
- vitamin K1 2,3-epoxide + dithiothreitol -> vitamin K1 + oxidized dithiothreitol (vitamin K is an essential cofactor for post-translational gamma-carboxylation of vitamin K-dependent coagulation factors. The modification is carried out by a system of integral proteins of the endoplasmic reticulum membrane where the warfarin sensitive vitamin K 2,3-epoxide reductase (VKOR) produces the reduced hydroquinone form of vitamin K needed by the gamma-carboxylase as the active cofactor. VKOR is the rate-limiting step in the system); Rattus norvegicus [Wallin 2003]

Substrates and products:
- Purified vitamin K epoxide reductase alone is sufficient for conversion of vitamin K epoxide to vitamin K and vitamin K to vitamin KH2; Homo sapiens [Chu 2006]
- advantages and caveats of using the DTT-driven VKOR assay, overview; Homo sapiens [Bevans 2013]
- no synthesis of 3-hydroxyvitamin K1 by the wild-type enzyme, but by mutants Y139C, Y139F, and Y139S; Homo sapiens [Matagrin 2013]
- replacing the phytyl side-chain with a methylene cyclooctatetraene (COT) moiety at the 3-position of vitamin K1 converts it from a substrate to an inhibitor for VKD carboxylation. ELISA-based vitamin K reductase activity is performed using DGKO reporter cells with vitamin K1 as the substrate. For the conventional HPLC-based KO reductase activity assay, GGCX-knockout FIXgla-PC/HEK-293 cells are cultured with a fixed concentration or with increasing concentrations of the vitamin K derivative in cell culture medium containing 0.005 mM KO. K vitamins are extracted from the cells and the conversion of KO to vitamin K1 was determined by reverse-phase HPLC. Vitamin K reductase activity is evaluated using DGKO reporter cells with vitamin K1 as the substrate. Since reduced vitamin K1 (KH2), an intermediate product in VKD carboxylation, is unstable and difficult to accurately quantify from cells directly, the vitamin K reduction and epoxidation reactions are coupled to quantitate the final stable product vitamin K epoxide (KO). Vitamin K-dependent (VKD) carboxylation in UBIAD1-knockout HEK-293 reporter cells using vitamin K1 (VK), MK-4, menadione, or VK-K-COT as the substrate; Homo sapiens [Chen 2021]
- 2,3-epoxy-2,3-dihydro-2-methyl-3-phytyl-1,4-naphthoquinone + 1,4-dithiothreitol -> 2-hydroxy-2-methyl-3-phytyl-2,3-dihydronaphthoquinone + oxidized dithiothreitol (i.e. vitamin K 2,3-epoxide, two dithiol-dependent steps; product: i.e. vitamin K); Homo sapiens [Oldenburg 2006]
- 2,3-epoxy-2,3-dihydro-2-methyl-3-phytyl-1,4-naphthoquinone + 1,4-dithiothreitol -> 2-hydroxy-2-methyl-3-phytyl-2,3-dihydronaphthoquinone + oxidized dithiothreitol (i.e. vitamin K 2,3-epoxide; product: i.e. 3-hydroxy-2,3-dihydro-vitamin K); Rattus norvegicus, Rattus norvegicus Holtzman [Preusch 1984, Friedman 1980, Hildebrandt 1984]
- 2,3-epoxy-2,3-dihydro-2-methyl-3-phytyl-1,4-naphthoquinone + 1,4-dithiothreitol -> 2-hydroxy-2-methyl-3-phytyl-2,3-dihydronaphthoquinone + oxidized dithiothreitol (i.e. vitamin K 2,3-epoxide; product: i.e. vitamin K); Homo sapiens [Deerfield 2006, Wang 2005, Chu 2006]
- 2,3-epoxy-2-methyl-3-phytyl-2,3-dihydro-1,4-naphthoquinone + 1,4-dithiothreitol -> vitamin K + oxidized dithiothreitol + H2O; Homo sapiens [Jaenecke 2015]
- 2,3-epoxy-2-methyl-3-phytyl-2,3-dihydro-1,4-naphthoquinone + tris(3-hydroxypropyl)phosphine -> ? (by replacing dithiothreitol with tris(3-hydroxypropyl)phosphine and replacing imidazole with phosphate as pH buffer, all nonenzymatic side reactions are effectively eliminated and accurate measurement of enzymatic activity in vitro is possible); Homo sapiens [Krettler 2015]
- 2,3-epoxyphylloquinone + 1,4-dithiothreitol -> phylloquinone + oxidized dithiothreitol; Homo sapiens, Rattus norvegicus [Rishavy 2011, Hodroge 2011, Bevans 2013]
- 2,3-epoxyphylloquinone + a protein with reduced L-cysteine residues -> phylloquinone + a protein with a disulfide bond + H2O (substrate KO); Homo sapiens, Takifugu rubripes [Li 2020]
- 2,3-epoxyphylloquinone + reduced thioredoxin -> phylloquinone + oxidized thioredoxin; Homo sapiens [Rishavy 2011]
- 2-hydroxymethyl-vitamin K 2,3-epoxide + dithiothreitol -> 2-hydroxymethyl-vitamin K + oxidized dithiothreitol; Rattus norvegicus, Bos taurus [Ryall 1990]
- 2-methyl-3-phytyl-1,4-naphthoquinone + dithiothreitol -> vitamin K hydroquinone + oxidized dithiothreitol (i.e. vitamin K); Homo sapiens [Chu 2006]
- 2-methyl-3-phytyl-1,4-naphthoquinone + oxidized dithiothreitol + H2O -> 2,3-epoxy-2,3-dihydro-2-methyl-3-phytyl-1,4-naphthoquinone + 1,4-dithiothreitol; Rattus norvegicus [Hodroge 2011]
- 2-methyl-3-phytyl-1,4-naphthoquinone + oxidized dithiothreitol + H2O <=> 2,3-epoxy-2,3-dihydro-2-methyl-3-phytyl-1,4-naphthoquinone + 1,4-dithiothreitol (crucial role of the Tyr-139 amino acid in this reaction mechanism, Tyr-139 residue appears to determine the second half-step of the catalytic mechanism); Homo sapiens [Matagrin 2013]
- allylbenzene 2',3'-oxide + 1,4-dithiothreitol -> allylbenzene + oxidized dithiothreitol; Rattus norvegicus [Guenthner 1998]
- phylloquinone + a protein with reduced L-cysteine residues -> phylloquinol + a protein with a disulfide bond (substrate K); Homo sapiens, Takifugu rubripes [Li 2020]
- phylloquinone + a protein with reduced L-cysteine residues -> phylloquinol + a protein with a disulfide bond (vitamin K1 or 2-methyl-3-phytyl-1,4-naphthoquinone); Homo sapiens [Chen 2021]
- styrene 1',2'-oxide + 1,4-dithiothreitol -> styrene + oxidized dithiothreitol; Rattus norvegicus [Guenthner 1998]
- vitamin K + 1,4-dithiothreitol -> vitamin K hydroquinone + oxidized dithiothreitol + H2O; Homo sapiens [Jaenecke 2015]
- vitamin K 2,3-epoxide + dithiothreitol -> vitamin K + oxidized dithiothreitol; Rattus norvegicus, Rattus norvegicus Holtzman, Bos taurus, Rattus norvegicus Wistar, Mus musculus, Homo sapiens, Canis lupus familiaris [Preusch 1984, Siegfried 1983, Friedman 1980, Silverman 1990, Ryall 1990, Silverman 1988, Soute 1992, Mukharji 1985, Wallin 1997, Guenthner 1998, Hildebrandt 1984, Whitlon 1978, Rost 2009, Tie 2008, Berkner 2008, Wallin 2008, Choppin 2009]
- vitamin K 2,3-epoxide + dithiothreitol -> vitamin K + oxidized dithiothreitol (2-mercaptoethanol, reduced glutathione, cysteine and 1,6-hexanedithiol are inactive as acceptors); Rattus norvegicus, Rattus norvegicus Wistar [Lee 1984]
- vitamin K 2,3-epoxide + dithiothreitol -> vitamin K + oxidized dithiothreitol (substrate vitamin K 2,3-epoxide, in the presence of 0.0017 mM R,S-warfarin); Rattus norvegicus [Begent 2001]
- vitamin K 2,3-epoxide + oxidized dithiothreitol => vitamin K + 1,4-dithiothreitol; Homo sapiens [Garcia 2008]
- vitamin K 2,3-epoxide + reduced dithiothreitol <=> vitamin K quinone + oxidized dithiothreitol + H2O; Rattus norvegicus, Rattus norvegicus Holtzman [Hildebrandt 1984, Wallin 2001]
- vitamin K 2,3-epoxide analogs + dithiothreitol -> ? (such as hydroxymethyl-, chloromethyl-, fluoromethyl-, difluoromethyl-, and formyl-analogs); Rattus norvegicus, Bos taurus [Ryall 1990]
- vitamin K1 + MK4 epoxide + DTT -> ?; Homo sapiens [Chatron 2020]
- vitamin K1 2,3-epoxide + dithiothreitol -> vitamin K1 + oxidized dithiothreitol; Homo sapiens, Mus musculus, Sus scrofa, Bos taurus, Ovis aries, Canis lupus familiaris, Equus caballus [Rost 2004, Li 2004, Wilson 2003, Goodstadt 2004]

Cofactors:
- the use of DTT can be problematic because it is an artificial reductant not found in cells; Xenopus tropicalis, Homo sapiens, Takifugu rubripes [Li 2020]
- dithiothreitol; Rattus norvegicus, Homo sapiens [Hodroge 2011, Bevans 2013]
- reduced thioredoxin (likely physiological cofactor, more potent than dithiothreitol); Rattus norvegicus, Bos taurus [Silverman 1988]
- reduced thioredoxin (together with thioredoxin reductase plus protein-disulfide isomerase still more effective than DTT); Bos taurus [Soute 1992]
- thioredoxin; Bos taurus [Soute 1992]
- thioredoxin (probable physiological cofactor); Rattus norvegicus [Gardill 1990]

Metals and ions:
- EGTA does not affect the DTT-driven enzyme activity; Homo sapiens [Bevans 2013]
- human VKOR enzymatic activity is not Ca2+-dependent, no effect by EGTA; Homo sapiens [Bevans 2013]
- Ca2+ (Ca2+ might play a role in stabilizing the lipid membranes that surround the VKORC1 protein, but does not affect the DTT-driven enzyme activity); Homo sapiens [Bevans 2013]
- K2SO4 (activation at high concentration); Rattus norvegicus [Hildebrandt 1984]
- KCl (activation at high concentration); Rattus norvegicus [Hildebrandt 1984]
- LiCl (activation at high concentration); Rattus norvegicus [Hildebrandt 1984]
- NaCl (activation at high concentration); Rattus norvegicus [Hildebrandt 1984]

Activators (+):
- bacitracin inhibition of reduced RNase triggers VKOR activity, overview; Rattus norvegicus [Wajih 2006]
- 1,2-Ethanedithiol (activation); Rattus norvegicus [Lee 1984]
- 1,4-Butanedithiol (activation); Rattus norvegicus [Lee 1984]
- dithioerythritol (equally effective as DTT); Rattus norvegicus [Lee 1984]
- dithiothreitol; Rattus norvegicus, Bos taurus [Preusch 1984, Silverman 1988, Soute 1992, Hildebrandt 1984, Whitlon 1978]
- dithiothreitol (DL-DTT and L-DTT equally effective); Rattus norvegicus [Lee 1984]
- DTT (activation in intact and Cys-mutated membranes); Homo sapiens [Rishavy 2011]
- glycerol (activation); Bos taurus [Mukharji 1985]
- GSH (activation, 6% as effective as DTT); Rattus norvegicus, Bos taurus [Silverman 1988]
- lipoic acid; Rattus norvegicus [Lee 1984, Whitlon 1978]
- lipoic acid (activation, less effective than DTT); Rattus norvegicus, Bos taurus [Silverman 1988]
- Phospholipids (time-dependent inactivation of enzyme activity after phosphlipase A treatment); Rattus norvegicus [Wallin 1997]
- Protein disulfide isomerase (activation, together with thioredoxin/thioredoxin reductase and reduced ribonuclease); Bos taurus [Soute 1992]
- Protein factor (activation, two different protein factors from rat liver cytosol); Rattus norvegicus [Siegfried 1983]
- Reduced ribonuclease (activation, together with thio-redoxin/thioredoxin reductase, EC 1.6.4.5 plus protein-disulfide isomerase more potent than DTT); Bos taurus [Soute 1992]
- thioredoxin (activation only in intact membranes); Homo sapiens [Rishavy 2011]
- warfarin (dependent on); Homo sapiens [Rettie 2006]

Inhibitors (-):
- mechanism of 4-hydroxycoumarin derivative-resistance, overview; Mus musculus domesticus [Lasseur 2006]
- not inhibited by iodoacetic acid; Rattus norvegicus [Lee 1984]
- pharmacodynamics of resistance to warfarin, overview; Homo sapiens [Harrington 2005]
- synthesis of a series of vitamin K derivatives with benzyl and related side-chain substitutions at the 3-position of 1,4-naphthoquinone. The effect of vitamin K derivatives as inhibitors of vitamin K reductase or KO reductase activity is evaluated in FIXgla-PC/HEK293 reporter cells with either the endogenous VKOR/VKORL (DGKO) or GGCX knocked out. The anticoagulation effect of VK-M-COT and warfarin is reversible by vitamin K1; Homo sapiens [Chen 2021]
- (R)-warfarin; Homo sapiens [Garcia 2008]
- (S)-warfarin; Homo sapiens [Garcia 2008]
- 1-hydroxyimidazopyridine (4.0 mM, 9% inhibition, warfarin-resistant rats); Rattus norvegicus [Friedman 1980]
- 2,3,5,6-Tetrachloro-4-pyridinol (2.0 mM, 45% inhibition, warfarin-resistant rats); Rattus norvegicus [Friedman 1980]
- 2-[(4-fluorophenyl)methyl]-3-methylnaphthalene-1,4-dione; Homo sapiens [Chen 2021]
- 2-[(cycloocta-1,3,5,7-tetraen-1-yl)methyl]-3-methylnaphthalene-1,4-dione (COT-vitamin K or VK-K-COT, replacing the phytyl side-chain with a methylene cyclooctatetraene (COT) moiety at the 3-position of vitamin K1 converts it from a substrate to an inhibitor for VKD carboxylation. This COT-vitamin K derivative displays a similar inhibition potency in warfarin-resistant VKOR mutations whose warfarin resistance varies over 400fold. The compound targets multiple enzymes in the vitamin K redox cycle. The anticoagulation effect of COT-vitamin K can be rescued with high doses of vitamin K. The inhibition potency of the COT-vitamin K derivative is tolerant to genetic variations of VKOR1); Homo sapiens [Chen 2021]
- 2-benzyl-3-methylnaphthalene-1,4-dione; Homo sapiens [Chen 2021]
- 2-hydroxy-3-(3-methyl-2-butenyl)-1,4-naphthoquinone (trivial name lapachol, 0.002 mM, 50% inhibition, liver microsomes from normal-strain, inhibition is fully reversible; trivial name lapachol, 50% inhibition of KO reductase activity in whole liver microsomes of warfarin-resistant rats, inhibition is fully reversible); Rattus norvegicus [Preusch 1984]
- ATI-5900 (very poor VKORC1 inhibitor); Canis lupus familiaris, Homo sapiens [Choppin 2009]
- brodifacoum; Rattus norvegicus [Lasseur 2007]
- brodifacoum (non-competitive inhibition); Rattus norvegicus [Hodroge 2011]
- bromadiolone; Rattus norvegicus [Lasseur 2007, Grandemange 2009]
- bromadiolone (non-competitive inhibition); Rattus norvegicus [Hodroge 2011]
- calumenin; Homo sapiens, Rattus norvegicus [Wallin 2008]
- Chloromenaquinone-2; Rattus norvegicus [Gardill 1990]
- chlorophacinone; Rattus norvegicus [Lasseur 2007, Grandemange 2009]
- chlorophacinone (non-competitive inhibition); Rattus norvegicus [Hodroge 2011]
- cholate (high concentration); Rattus norvegicus [Hildebrandt 1984]
- coumachlor; Rattus norvegicus [Lasseur 2007]
- coumarin anticoagulants; Rattus norvegicus [Preusch 1984, Friedman 1980, Hildebrandt 1984, Gardill 1990, Whitlon 1978]
- coumatetralyl; Rattus norvegicus [Lasseur 2007]
- Deriphat 160 (Deriphat 160 is an efficient detergent for the solubilization of VKOR, but the enzyme is inactive in its presence); Rattus norvegicus [Tie 2008]
- Deriphat 160 (detergent, inactivation); Rattus norvegicus [Hildebrandt 1984]
- dicoumarol; Rattus norvegicus [Wallin 2008]
- dicumarol; Homo sapiens [Wallin 2008]
- Difenacoum; Rattus norvegicus [Whitlon 1978, Lasseur 2007, Grandemange 2009]
- Difenacoum (non-competitive inhibition); Rattus norvegicus, Homo sapiens [Hodroge 2011, Matagrin 2013]
- difethialone; Rattus norvegicus [Grandemange 2009]
- difethialone (non-competitive inhibition); Rattus norvegicus [Hodroge 2011]
- diphacinone; Rattus norvegicus [Lasseur 2007]
- dithiothreitol (high concentration); Rattus norvegicus [Hildebrandt 1984]
- Imidazopyridines; Rattus norvegicus [Friedman 1980]
- miR-133a (micro-RNA, miR-133a interacts with the 3'-UTR of VKORC1. Transfection of miRNA precursors of miR-133a in HepG2 cells reduces VKORC1 mRNA expression in a dose-dependent manner, quantitative RT-PCR expression analysis, overview. miR-133a levels correlate inversely with VKORC1 mRNA levels in 23 liver samples from healthy subjects. In silico identification of VKORC1 miRNA binding sites, overview); Homo sapiens [Perez-Andreu 2012]
- N-ethylmaleimide; Rattus norvegicus [Silverman 1990]
- N-ethylmaleimide (inhibition increased if the enzyme is prereduced by DTT, 1,4-butanedithiol or 1,2-ethanediol); Rattus norvegicus [Lee 1984]
- N-ethylmaleimide (protected by vitamin K 2,3-epoxide); Bos taurus [Silverman 1990]
- phenprocoumon; Mus musculus, Rattus norvegicus [Oldenburg 2006]
- phenprocoumon (4-hydroxycoumarin-derived anticoagulation drug, blocks the recycling of vitamin K epoxid inhibiting the two dithiol-dependent steps performed by the enzyme); Homo sapiens [Oldenburg 2006]
- potassium cholate (0.5% (w/v) potassium cholate releases nearly 60% of the VKOR activity originally present in intact microsomes); Rattus norvegicus [Tie 2008]
- tecarfarin (ATI-5923, non-competitive inhibitor of VKORC1); Canis lupus familiaris, Homo sapiens [Choppin 2009]
- Triton X-100 (VKOR activity is dramatically decreased in Triton X-100); Rattus norvegicus [Tie 2008]
- Vitamin K 2,3-epoxide analogs (hydroxymethyl-, chloromethyl-, fluoromethyl-, difluoromethyl-, formyl-analogs and analogs with modified phytyl chain, competitive inhibition); Bos taurus [Ryall 1990]
- warfarin; Bos taurus, Rattus norvegicus, Canis lupus familiaris, Equus caballus, Ovis aries, Mus musculus, Homo sapiens, Mycobacterium tuberculosis, Danio rerio [Silverman 1988, Hildebrandt 1984, Whitlon 1978, Wilson 2003, Oldenburg 2006, Chu 2006, Jin 2007, Lasseur 2007, Song 2008, Oner Ozgon 2008, Crosier 2009, Grandemange 2009, Spreafico 2008, Berkner 2008, Wallin 2008, Ozer 2010, Van Horn 2013, Matagrin 2013, Jaenecke 2015, Czogalla 2013, Fernandez 2015, Hatahet 2015, Chen 2021]
- warfarin (0.0017 mM, 50% inhibition; mixed non-competitive inhibition vs. vitamin k 2,3-epoxide, competive inhibition vs. DTT); Rattus norvegicus [Begent 2001]
- warfarin (0.01 mM, 18% inhibition, 0.1 mM, 64% inhibition, warfarin-resistant rats); Rattus norvegicus [Friedman 1980]
- warfarin (0.01 mM, 85% inhibition, 0.025 mM, 92% inhibition); Rattus norvegicus [Guenthner 1998]
- warfarin (4-hydroxycoumarin-derived anticoagulation drug, blocks the recycling of vitamin K epoxid inhibiting the two dithiol-dependent steps performed by the enzyme); Homo sapiens [Oldenburg 2006]
- warfarin (IC50: 0.00007 mM); Bos taurus, Homo sapiens, Rattus norvegicus [Wilson 2003, Wallin 2004]
- warfarin (IC50: 0.00012 mM, only one sample measured); Sus scrofa [Wilson 2003]
- warfarin (IC50: 0.00017 mM); Mus musculus [Wilson 2003]
- warfarin (IC50: 0.00018 mM, only one sample measured); Homo sapiens [Wilson 2003]
- warfarin (acts by blocking vitamin K at the active site of the enzyme and thereby effectively blocking the initial step); Homo sapiens [Davis 2007]
- warfarin (almost complete inhibition at 0.06 mM); Mus musculus, Rattus norvegicus [Rost 2009]
- warfarin (analysis of warfarin inhibition kinetics requires stabilization of intramembrane vitamin K epoxide reductases); Xenopus tropicalis [Li 2020]
- warfarin (analysis of warfarin inhibition kinetics requires stabilization of intramembrane vitamin K epoxide reductases, inhibition kinetics, overview. Key to maintain the warfarin sensitivity is to stabilize the native enzyme protein conformation in vitro. Effective inhibition of human VKOR-like requires also the use of LMNG, a mild detergent developed for crystallography to increase membrane protein stability. Human VKOR purified in LMNG is stable only with pre-bound warfarin. Under these optimal conditions, warfarin inhibits with tight-binding kinetics. VKOR pre-reduced by DTT becomes less inhibited by warfarin, suggesting that warfarin preferably inhibits oxidized VKOR and DTT reduction interferes with this inhibition process. hVKORL is much better inhibited by warfarin in GSH than in DTT, with both KO and K as the substrate, but GSH alone cannot fully maintain the native conformation of the hVKORL); Homo sapiens [Li 2020]
- warfarin (analysis of warfarin inhibition kinetics requires stabilization of intramembrane vitamin K epoxide reductases, inhibition kinetics, overview. Reduced glutathione drastically increases the warfarin sensitivity of a VKOR-like protein from Takifugu rubripes (TrVKORL), presumably through maintaining a disulfide-bonded conformation. Tight-binding inhibition); Takifugu rubripes [Li 2020]
- warfarin (determination of warfarin metabolic rate in liver microsomes based on P450 content, overview. Conversion to 4-, 6-, 7- and 10-hydroxylated warfarin); Anas platyrhynchos [Watanabe 2010]
- warfarin (determination of warfarin metabolic rate in liver microsomes based on P450 content, overview. Conversion to 4-, 6-, 7-, 8- and 10-hydroxylated warfarin); Gallus gallus, Rattus norvegicus [Watanabe 2010]
- warfarin (determination of warfarin metabolic rate in liver microsomes based on P450 content, overview. Conversion to 4-, 6-, 7-, and 8-hydroxylated warfarin); Struthio camelus [Watanabe 2010]
- warfarin (determination of warfarin metabolic rate in liver microsomes based on P450 content, overview. Conversion to 4-, 6-, and 8-hydroxylated warfarin); Bubo scandiacus, Bubo virginianus [Watanabe 2010]
- warfarin (direct inhibition); Homo sapiens [Bevans 2013]
- warfarin (hVKOR is directly and irreversibly inhibited by warfarin, hVKOR is the target of a common anticoagulant, warfarin. Tyr139 in hVKOR is part of the warfarin binding site); Homo sapiens [Van Horn 2013]
- warfarin (i.e. 3-(alpha-acetonylbenzyl)-4-hydroxycoumarin, VKOR is highly sensitive to inhibition by warfarin); Rattus norvegicus [Tie 2008]
- warfarin (i.e. 3-(alpha-acetonylbenzyl)-4-hydroxycoumarin, inhibition decreased by DTT); Rattus norvegicus [Siegfried 1983]
- warfarin (inhibition mechanism, overview); Mus musculus [Lasseur 2006]
- warfarin (molecular docking and dynamics of VKORC1-vitamin epoxide K and VKORC1-warfarin complexes, overview. Activity assay data are fitted by nonlinear regression to the noncompetitive inhibition model); Homo sapiens [Chatron 2020]
- warfarin (mutants V29L, V45A, and L128R are resistant to inhibition by warfarin in vivo, oveview; VKORC1 function is measured in vitro using a dithiothreitol-driven vitamin K 2,3-epoxide reductase assay. Warfarin inhibits wild-type VKORC1 function by the DTTVKOR assay. However, VKORC1 variants with warfarin resistance-associated missense mutations often show low VKOR activities and warfarin sensitivity instead of resistance); Homo sapiens [Fregin 2013]
- warfarin (mutations in VKORC1 cause warfarin resistance and multiple coagulation factor deficiency type 2); Homo sapiens [Rost 2004]
- warfarin (non-competitive inhibition); Rattus norvegicus [Hodroge 2011]
- warfarin (non-competitive inhibitor of VKORC1); Canis lupus familiaris, Homo sapiens [Choppin 2009]
- warfarin (overnight treatment with the drug produces similar phenotypes to 7 days of siRNA-mediated VKOR depletion); Homo sapiens [Rutkevich 2012]
- warfarin (slight inhibition, mechanism, overview); Mus musculus domesticus [Lasseur 2006]
- warfarin (the enzyme is the therapeutic target site for warfarin, an anticoagulant that is prescribed widely for the treatment and prevention of thrombosis. Point mutations in VKORC1 may be an important, though rare, cause of warfarin resistance in anticoagulation clinic populations. V66M mutation is responsible for warfarin resistance phenotype); Homo sapiens [Harrington 2005]
- warfarin (the inhibition effect of warfarin on the enzyme activity is neutralized when it was coadministered with puerarin in rats); Rattus norvegicus [Ge 2017]
- warfarin (the mutant Y139F strain is resistant to warfarin; wild-type rats); Rattus norvegicus [Lasseur 2005]
- warfarin (the oral anticoagulant impairs the synthesis of functional clotting factors through inhibition of VKOR and is widely used for prevention and treatment of thrombosis); Homo sapiens [Tie 2013]

Enzyme: EC 1.17.4.4: vitamin-K-epoxide reductase (warfarin-sensitive).

References:
[Preusch 1984] Preusch, P.C.; Suttie, J.W. Lapachol inhibition of vitamin K epoxide reductase and vitamin K quinone reductase (1984), Arch. Biochem. Biophys., 234, 405-412.
[Siegfried 1983] Siegfried, C.M. Purification and properties of a factor from rat liver cytosol which stimulates vitamin K epoxide reductase (1983), Arch. Biochem. Biophys., 223, 129-139.
[Friedman 1980] Friedman, P.A.; Griep, A.E. In vitro inhibition of vitamin K dependent carboxylation by tetrachloropyridinol and the imidazopyridines (1980), Biochemistry, 19, 3381-3386.
[Lee 1984] Lee, J.J.; Fasco, M.J. Metabolism of vitamin K and vitamin K 2,3-epoxide via interaction with a common disulfide (1984), Biochemistry, 23, 2246-2252.
[Silverman 1990] Silverman, R.B.; Nandi, D.L. Effect of N-ethylmaleimide on beef and rat liver vitamin K1 epoxide reductase (1990), J. Enzyme Inhib., 3, 289-294.
[Ryall 1990] Ryall, R.P.; Nandi, D.L.; Silverman, R.B. Substituted vitamin K epoxide analogues. New competitive inhibitors and substrates of vitamin K1 epoxide reductase (1990), J. Med. Chem., 33, 1790-1797.
[Silverman 1988] Silverman, R.B.; Nandi, D.R. Reduced thioredoxin: a possible physiological cofactor for vitamin K epoxide reductase. Further support for an active site disulfide (1988), Biochem. Biophys. Res. Commun., 155, 1248-1254.
[Soute 1992] Soute, B.M.; Groenen-van Dooren, M.M.; Holmgren, A.; Lundström, J.; Vermeer, C. Stimulation of the dithiol-dependent reductases in the vitamin K cycle by the thioredoxin system. Strong synergistic effects with protein disulphide-isomerase (1992), Biochem. J., 281, 255-259.
[Mukharji 1985] Mukharji, I.; Silverman, R.B. Purification of a vitamin K epoxide reductase that catalyzes conversion of vitamin K 2,3-epoxide to 3-hydroxy-2-methyl-3-phytyl-2,3-dihydronaphthoquinone (1985), Proc. Natl. Acad. Sci. USA, 82, 2713-2717.
[Wallin 1997] Wallin, R.; Guenthner, T.M. Purification of warfarin-sensitive vitamin K epoxide reductase (1997), Methods Enzymol., 282, 396-408.
[Guenthner 1998] Guenthner, T.M.; Cai, D.; Wallin, R. Co-purification of microsomal epoxide hydrolase with the warfarin-sensitive vitamin K cycle (1998), Biochem. Pharmacol., 55, 169-175.
[Begent 2001] Begent, L.A.; Hill, A.P.; Steventon, G.B.; Hutt, A.J.; Pallister, C.J.; Cowell, D.C. Characterization and purification of the vitamin K1 2,3 epoxide reductase system from rat liver (2001), J. Pharm. Pharmacol., 53, 481-486.
[Hildebrandt 1984] Hildebrandt, E.F.; Preusch.P.C.; Patterson, J.L.; Suttie, J.W. Solubilization and characterization of vitamin K epoxide reductase from normal and warfarin-resistant rat liver microsomes (1984), Arch. Biochem. Biophys., 228, 480-492.
[Gardill 1990] Gardill, S.L.; Suttie, J.W. Vitamin K epoxide and quinone reductase activities. Evidence for reduction by a common enzyme (1990), Biochem. Pharmacol., 40, 1055-1061.
[Whitlon 1978] Whitlon, D.S.; Sadowski, J.A.; Suttie, J.W. Mechanism of coumarin action: significance of vitamin K epoxide reductase inhibition (1978), Biochemistry, 17, 1371-1377.
[Wallin 2001] Wallin, R.; Hutson, S.M.; Cain, D.; Sweatt, a.; Sane, D.C. A molecular mechanism for genetic warfarin resistance in the rat (2001), FASEB J., 15, 2542-2544.
[Rost 2004] Rost, S.; Fregin, A.; Ivaskevicius, V.; Conzelmann, E.; Hortnagel, K.; Pelz, H.J.; Lappegard, K.; Seifried, E.; Scharrer, I.; Tuddenham, E.G.; Müller, C.R.; Strom, T.M.; Oldenburg, J. Mutations in VKORC1 cause warfarin resistance and multiple coagulation factor deficiency type 2 (2004), Nature, 427, 537-541.
[Li 2004] Li, T.; Chang, C.Y.; Jin, D.Y.; Lin, P.J.; Khvorova, A.; Stafford, D.W. Identification of the gene for vitamin K epoxide reductase (2004), Nature, 427, 541-544.
[Harrington 2005] Harrington, D.J.; Underwood, S.; Morse, C.; Shearer, M.J.; Tuddenham, E.G.; Mumford, A.D. Pharmacodynamic resistance to warfarin associated with a Val66Met substitution in vitamin K epoxide reductase complex subunit 1 (2005), Thromb. Haemost., 93, 23-26.
[Wallin 2003] Wallin, R.; Sane, D.C.; Hutson, S.M. Vitamin K 2,3-epoxide reductase and the vitamin K-dependent gamma-carboxylation system (2003), Thromb. Res., 108, 221-226.
[Wilson 2003] Wilson, C.R.; Sauer, J.M.; Carlson, G.P.; Wallin, R.; Ward, M.P.; Hooser, S.B. Species comparison of vitamin K1 2,3-epoxide reductase activity in vitro: kinetics and warfarin inhibition (2003), Toxicology, 189, 191-198.
[Goodstadt 2004] Goodstadt, L.; Ponting, C.P. Vitamin K epoxide reductase: homology, active site and catalytic mechanism (2004), Trends Biochem. Sci., 29, 289-292.
[Wallin 2004] Wallin, R.; Hutson, S.M. Warfarin and the vitamin K-dependent gamma-carboxylation system (2004), Trends Mol. Med., 10, 299-302.
[Oldenburg 2006] Oldenburg, J.; Bevans, C.G.; Mueller, C.R.; Watzka, M. Vitamin K epoxide reductase complex subunit 1 (VKORC1): the key protein of the vitamin K cycle (2006), Antioxid. Redox Signal., 8, 347-353.
[Rettie 2006] Rettie, A.E.; Farin, F.M.; Beri, N.G.; Srinouanprachanh, S.L.; Rieder, M.J.; Thijssen, H.H. A case study of acenocoumarol sensitivity and genotype-phenotype discordancy explained by combinations of polymorphisms in VKORC1 and CYP2C9 (2006), Br. J. Clin. Pharmacol., 62, 617-620.
[Deerfield 2006] Deerfield, D.I.; Davis, C.H.; Wymore, T.; Stafford, D.W.; Pedersen, L.G. Quantum chemical study of the mechanism of action of vitamin K epoxide reductase (VKOR) (2006), Int. J. Quantum Chem., 106, 2944-2952.
[Lasseur 2005] Lasseur, R.; Longin-Sauvageon, C.; Videmann, B.; Billeret, M.; Berny, P.; Benoit, E. Warfarin resistance in a french strain of rats (2005), J. Biochem. Mol. Toxicol., 19, 379-385.
[Lasseur 2006] Lasseur, R.; Grandemange, A.; Longin-Sauvageon, C.; Berny, P.; Benoit, E. Heterogeneity of the coumarin anticoagulant targeted vitamin K epoxide reduction system. Study of kinetic parameters in susceptible and resistant mice (Mus musculus domesticus) (2006), J. Biochem. Mol. Toxicol., 20, 221-229.
[Wajih 2006] Wajih, N.; Hutson, S.M.; Wallin, R. Disulfide dependent protein folding is linked to operation of the vitamin K cycle in the endoplasmic reticulum: A protein disulfide isomerase-VKORC1 redox enzyme complex appears to be responsible for vitamin K1 2,3-epoxide reduction (2006), J. Biol. Chem., 282, 2626-2635.
[Wang 2005] Wang, Y.; Zhen, Y.; Shi, Y.; Chen, J.; Zhang, C.; Wang, X.; Yang, X.; Zheng, Y.; Liu, Y.; Hui, R. Vitamin K epoxide reductase: a protein involved in angiogenesis (2005), Mol. Cancer Res., 3, 317-323.
[Chu 2006] Chu, P.H.; Huang, T.Y.; Williams, J.; Stafford, D.W. Purified vitamin K epoxide reductase alone is sufficient for conversion of vitamin K epoxide to vitamin K and vitamin K to vitamin KH2 (2006), Proc. Natl. Acad. Sci. USA, 103, 19308-19313.
[Jin 2007] Jin, D.Y.; Tie, J.K.; Stafford, D.W. The conversion of vitamin K epoxide to vitamin K quinone and vitamin K quinone to vitamin K hydroquinone uses the same active site cysteines (2007), Biochemistry, 46, 7279-7283.
[Davis 2007] Davis, C.H.; Deerfield, D.; Wymore, T.; Stafford, D.W.; Pedersen, L.G. A quantum chemical study of the mechanism of action of Vitamin K epoxide reductase (VKOR) II. Transition states (2007), J. Mol. Graph. Model., 26, 401-408.
[Lasseur 2007] Lasseur, R.; Grandemange, A.; Longin-Sauvageon, C.; Berny, P.; Benoit, E. Comparison of the inhibition effect of different anticoagulants on vitamin K epoxide reductase activity from warfarin-susceptible and resistant rat (2007), Pestic. Biochem. Physiol., 88, 203-208.
[Rost 2009] Rost, S.; Pelz, H.J.; Menzel, S.; MacNicoll, A.D.; Leon, V.; Song, K.J.; Jaekel, T.; Oldenburg, J.; Mueller, C.R. Novel mutations in the VKORC1 gene of wild rats and mice--a response to 50 years of selection pressure by warfarin? (2009), BMC Genet., 10, 4-4.
[Song 2008] Song, Y.; Vera, N.; Kohn, M.H. Vitamin K epoxide reductase complex subunit 1 (Vkorc1) haplotype diversity in mouse priority strains (2008), BMC Res. Notes, 1, 125.
[Oner Ozgon 2008] Oner Ozgon, G.; Langaee, T.Y.; Feng, H.; Buyru, N.; Ulutin, T.; Hatemi, A.C.; Siva, A.; Saip, S.; Johnson, J.A. VKORC1 and CYP2C9 polymorphisms are associated with warfarin dose requirements in Turkish patients (2008), Eur. J. Clin. Pharmacol., 64, 889-894.
[Crosier 2009] Crosier, M.D.; Peter, I.; Booth, S.L.; Bennett, G.; Dawson-Hughes, B.; Ordovas, J.M. Association of sequence variations in vitamin K epoxide reductase and gamma-glutamyl carboxylase genes with biochemical measures of vitamin K status (2009), J. Nutr. Sci. Vitaminol., 55, 112-119.
[Grandemange 2009] Grandemange, A.; Kohn, M.H.; Lasseur, R.; Longin-Sauvageon, C.; Berny, P.; Benoit, E. Consequences of the Y139F Vkorc1 mutation on resistance to AVKs: in-vivo investigation in a 7th generation of congenic Y139F strain of rats (2009), Pharmacogenet. Genomics, 19, 742-750.
[Spreafico 2008] Spreafico, M.; Loadigiani, C.; van Leeuwen, Y.; Pizzotti, D.; Rota, L.L.; Rosendaal, F.R.; Mannucci, P.M.; Peyvandi, F. Effects of CYP2C9 and VKORC1 on INR variations and dose rewuirements during initial phase of anticoagulant therapy (2008), Pharmacogenomics, 9, 1237-1250.
[Tie 2008] Tie, J.K.; Stafford, D.W. Structure and function of vitamin K epoxide reductase (2008), Vitam. Horm., 78, 103-130.
[Berkner 2008] Berkner, K.L. Vitamin K-dependent carboxylation (2008), Vitam. Horm., 78, 131-156.
[Wallin 2008] Wallin, R.; Wajih, N.; Hutson, S.M. VKORC1: a warfarin-sensitive enzyme in vitamin K metabolism and biosynthesis of vitamin K-dependent blood coagulation factors (2008), Vitam. Horm., 78, 227-246.
[Garcia 2008] Garcia, A.A.; Reitsma, P.H. VKORC1 and the vitamin K cycle (2008), Vitam. Horm., 78, 23-33.
[Choppin 2009] Choppin, A.; Irwin, I.; Lach, L.; McDonald, M.G.; Rettie, A.E.; Shao, L.; Becker, C.; Palme, M.P.; Paliard, X.; Bowersox, S.; Dennis, D.M.; Druzgala, P. Effect of tecarfarin, a novel vitamin K epoxide reductase inhibitor, on coagulation in beagle dogs (2009), Br. J. Pharmacol., 158, 1536-1547.
[Ozer 2010] Ozer, N.; Cam, N.; Tangurek, B.; Ozer, S.; Uyarel, H.; Oz, D.; Guney, M.R.; Ciloglu, F. The impact of CYP2C9 and VKORC1 genetic polymorphism and patient characteristics upon warfarin dose requirements in an adult Turkish population (2010), Heart Vessels, 25, 155-162.
[Rishavy 2011] Rishavy, M.A.; Usubalieva, A.; Hallgren, K.W.; Berkner, K.L. Novel insight into the mechanism of the vitamin K oxidoreductase (VKOR): electron relay through Cys43 and Cys51 reduces VKOR to allow vitamin K reduction and facilitation of vitamin K-dependent protein carboxylation (2011), J. Biol. Chem., 286, 7267-7278.
[Hodroge 2011] Hodroge, A.; Longin-Sauvageon, C.; Fourel, I.; Benoit, E.; Lattard, V. Biochemical characterization of spontaneous mutants of rat VKORC1 involved in the resistance to antivitamin K anticoagulants (2011), Arch. Biochem. Biophys., 515, 14-20.
[Bevans 2013] Bevans, C.G.; Krettler, C.; Reinhart, C.; Tran, H.; Kossmann, K.; Watzka, M.; Oldenburg, J. Determination of the warfarin inhibition constant Ki for vitamin K 2,3-epoxide reductase complex subunit-1 (VKORC1) using an in vitro DTT-driven assay (2013), Biochim. Biophys. Acta, 1830, 4202-4210.
[Watanabe 2010] Watanabe, K.P.; Saengtienchai, A.; Tanaka, K.D.; Ikenaka, Y.; Ishizuka, M. Comparison of warfarin sensitivity between rat and bird species (2010), Comp. Biochem. Physiol. C, 152, 114-119.
[Van Horn 2013] Van Horn, W.D. Structural and functional insights into human vitamin K epoxide reductase and vitamin K epoxide reductase-like1 (2013), Crit. Rev. Biochem. Mol. Biol., 48, 357-372.
[Matagrin 2013] Matagrin, B.; Hodroge, A.; Montagut-Romans, A.; Andru, J.; Fourel, I.; Besse, S.; Benoit, E.; Lattard, V. New insights into the catalytic mechanism of vitamin K epoxide reductase (VKORC1) - The catalytic properties of the major mutations of rVKORC1 explain the biological cost associated to mutations (2013), FEBS Open Bio, 3, 144-150.
[Tie 2013] Tie, J.K.; Jin, D.Y.; Tie, K.; Stafford, D.W. Evaluation of warfarin resistance using TALENs-mediated vitamin K epoxide reductase knockout HEK293 cells (2013), J. Thromb. Haemost., 11, 1556-1564.
[Fregin 2013] Fregin, A.; Czogalla, K.J.; Gansler, J.; Rost, S.; Taverna, M.; Watzka, M.; Bevans, C.G.; Mueller, C.R.; Oldenburg, J. A new cell culture-based assay quantifies vitamin K 2,3-epoxide reductase complex subunit 1 function and reveals warfarin resistance phenotypes not shown by the dithiothreitol-driven VKOR assay (2013), J. Thromb. Haemost., 11, 872-880.
[Rutkevich 2012] Rutkevich, L.A.; Williams, D.B. Vitamin K epoxide reductase contributes to protein disulfide formation and redox homeostasis within the endoplasmic reticulum (2012), Mol. Biol. Cell, 23, 2017-2027.
[Perez-Andreu 2012] Perez-Andreu, V.; Teruel, R.; Corral, J.; Roldan, V.; Garcia-Barbera, N.; Salloum-Asfar, S.; Gomez-Lechon, M.J.; Bourgeois, S.; Deloukas, P.; Wadelius, M.; Vicente, V.; Gonzalez-Conejero, R.; Martinez, C. miR-133a regulates vitamin K 2,3-epoxide reductase complex subunit 1 (VKORC1), a key protein in the vitamin K cycle (2012), Mol. Med., 18, 1466-1472.
[Krettler 2015] Krettler, C.; Bevans, C.G.; Reinhart, C.; Watzka, M.; Oldenburg, J. Tris(3-hydroxypropyl)phosphine is superior to dithiothreitol for in vitro assessment of vitamin K 2,3-epoxide reductase activity (2015), Anal. Biochem., 474, 89-94 .
[Jaenecke 2015] Jaenecke, F.; Friedrich-Epler, B.; Parthier, C.; Stubbs, M.T. Membrane composition influences the activity of in vitro refolded human vitamin K epoxide reductase (2015), Biochemistry, 54, 6454-6461 .
[Ge 2017] Ge, B.; Zhang, Z.; Lam, T.T.; Zuo, Z. Puerarin offsets the anticoagulation effect of warfarin in rats by inducing rCyps, upregulating vitamin K epoxide reductase and inhibiting thrombomodulin (2017), Biopharm. Drug Dispos., 38, 33-49 .
[Czogalla 2013] Czogalla, K.J.; Biswas, A.; Wendeln, A.C.; Westhofen, P.; Müller, C.R.; Watzka, M.; Oldenburg, J. Human VKORC1 mutations cause variable degrees of 4-hydroxycoumarin resistance and affect putative warfarin binding interfaces (2013), Blood, 122, 2743-2750 .
[Fernandez 2015] Fernandez, I.; Vijayakumar, P.; Marques, C.; Cancela, M.L.; Gavaia, P.J.; Laize, V. Zebrafish vitamin K epoxide reductases expression in vivo, along extracellular matrix mineralization and under phylloquinone and warfarin in vitro exposure (2015), Fish Physiol. Biochem., 41, 745-759 .
[Hatahet 2015] Hatahet, F.; Blazyk, J.L.; Martineau, E.; Mandela, E.; Zhao, Y.; Campbell, R.E.; Beckwith, J.; Boyd, D. Altered Escherichia coli membrane protein assembly machinery allows proper membrane assembly of eukaryotic protein vitamin K epoxide reductase (2015), Proc. Natl. Acad. Sci. USA, 112, 15184-15189 .
[Chatron 2020] Chatron, N.; Abi Khalil, R.; Benoit, E.; Lattard, V. Structural investigation of the vitamin K epoxide reductase (VKORC1) binding site with vitamin K (2020), Biochemistry, 59, 1351-1360.
[Li 2020] Li, S.; Liu, S.; Yang, Y.; Li, W. Characterization of warfarin inhibition kinetics requires stabilization of intramembrane vitamin K epoxide reductases (2020), J. Mol. Biol., 432, 5197-5208.
[Chen 2021] Chen, X.; Liu, Y.; Furukawa, N.; Jin, D.Y.; Paul Savage, G.; Stafford, D.W.; Suhara, Y.; Williams, C.M.; Tie, J.K. A novel vitamin K derived anticoagulant tolerant to genetic variations of vitamin K epoxide reductase (2021), J. Thromb. Haemost., 19, 689-700.